A lipid-related gene of Macaca mulatta (LIPID MAPS Proteome Database).

The entry described above is Rdh13, retinol dehydrogenase 13 (all-trans/9-cis) (Macaca mulatta).